# Binetrakin Drug Metabolism (SMP0129017)

Organism: Homo sapiens
Category: Metabolite Pathway / Metabolic

## Compounds and other labels in the diagram
Amino acids; Protein